Caption: Canonical cyclic AMP (cAMP) signaling pathways involved in aquaporin-2 (AQP2) trafficking. When vasopressin (VP) binds to the vasopressin receptor type 2 (V2R), a G protein–coupled receptor, the Gs (stimulatory) subunit of the G protein activates adenylyl cyclase (AC), which in turn hydrolyzes ATP to increase intracellular cAMP. cAMP activates protein kinase A (PKA) by dissociating its catalytic and regulatory subunits, and PKA then phosphorylates AQP2. A major effect of AQP2 phosphorylation is to decrease its rate of endocytosis, but phosphorylation is not necessary for the constitutive recycling and insertion of AQP2 into the plasma membrane. VP treatment of cells also increases the rate of exocytosis, but this is not AQP2 phosphorylation dependent, and the mechanism remains unclear. This combination of decreased endocytosis and increased exocytosis upon VP exposure results in a net accumulation of AQP2 in the plasma membrane, thus increasing transepithelial water permeability. This schema highlights the potential therapeutic targets along this canonical signaling pathway to increase AQP2 membrane accumulation and increase water permeability and reabsorption. Similar to VP, calcitonin, secretin, glucagon, serotonin, EP2, and EP4 all activate Gs and trigger a similar signaling pathway to stimulate AQP2 membrane trafficking. P2Y12R and EP3 are Gi (inhibitory regulating G protein) receptors, and their antagonists will remove the inhibitory signal that blocks AC activity. Angiotensin II activates AT1R, which belongs to the family of Gq-linked receptors; it activates the phosphatidylinositol signaling pathway and increases cAMP levels. Inhibiting the degradation of cAMP to AMP using phosphodiesterase inhibitors such as cilostamide or rolipram increases cAMP levels and could induce AQP2 membrane accumulation. In the resting state, PKA catalytic subunits are tethered by A kinase–anchoring proteins (AKAPs). An increase in intracellular cAMP causes dissociation of the AKAP-PKA complex, releasing PKA catalytic subunits. Using the AKAP-PKA disruptor FMP-API-1, PKA substrates, including AQP2, are phosphorylated, increasing AQP2 membrane accumulation. PKA also acts in the nucleus by phosphorylating CREB, which in turn activates AQP2 gene transcription, raising AQP2 levels within the cell over several hours.
Paper: Targeting the Trafficking of Kidney Water Channels for Therapeutic Benefit. Pui W. Cheung, et al. Annu Rev Pharmacol Toxicol. ;60:175-194. PMC7334826, F2
Pathway figure: Canonical cyclic AMP (cAMP) signaling pathways involved in aquaporin-2 (AQP2) trafficking
